EC 1.1.1.35: 3-hydroxyacyl-CoA dehydrogenase (BRENDA) (part 3 of 4)

Function:
- FadB' is an enzyme with two catalytic domains exhibiting a single monomeric structure and possessing a molecular weight of 86 kDa. The C-terminal part of the enzyme harbors enoyl-CoA hydratase activity, EC 4.2.1.17, and is able to convert trans-crotonyl-CoA to 3-hydroxybutyryl-CoA. The N-terminal part of FadB' comprises an NAD+ binding site and is responsible for 3-hydroxyacyl-CoA dehydrogenase activity converting (S)-3-hydroxybutyryl-CoA to acetoacetyl-CoA; Cupriavidus necator [Volodina 2014]
- conserved catalytic residues are Ser119, His140, and Asn190; Cupriavidus necator [Kim 2014c]
- enzyme-protein interaction analysis in different tissues and subcellular compartments, detailed overview; Mus musculus [Narayan 2012]
- molecular mechanism about the essential role of the HAD dimerization interface in its catalytic activity via allosteric effects, molecular dynamics simulation, overview; Homo sapiens, Caenorhabditis elegans [Xu 2014]
- the adenosine diphosphate moiety of NAD+ is not highly stabilized compared with the remainder of the acetoacetyl-CoA molecule; Clostridium butyricum [Kim 2014d]
- evolution (Caenorhabditis elegans HAD is highly conserved to human HAD); Homo sapiens, Caenorhabditis elegans [Xu 2014]
- evolution (based on the chain length of the substrates, the HAD family is divided into three subclasses: 3-hydroxyacyl-CoA dehydrogenases (HADs), long-chain 3-hydroxyacyl-CoA dehydrogenases (LCHADs) and short-chain 3-hydroxyacyl-CoA dehydrogenases (SCHADs). HADs are soluble dimeric enzymes that exhibit substrate specificity for an acyl-chain length of C4-C10 and are previously referred to as short-chain HADs); Caenorhabditis elegans [Xu 2013]
- evolution (two (S)-3-hydroxyacyl-CoA dehydrogenase/enoyl-CoA hydratases, H16_A0461/FadB' and H16_A1526/FadB1, are involved in the FA degradation in Ralstonia eutropha H16. FadB' and FadB1 possess an enoyl-CoA hydratase activity, catalyzing hydrogenation of the unsaturated enoyl coenzyme A (CoA), and a 3-hydroxyacyl-CoA dehydrogenase activity, i.e. oxidation of the hydroxyl group into a keto group using one NAD+ molecule); Cupriavidus necator [Volodina 2014]
- malfunction (a null mutant of fadB2 shows no significant differences from the wild-type strain with regard to lipid composition, utilization of different fatty acid carbon sources and tolerance to various stresses); Mycobacterium tuberculosis [Taylor 2010]
- malfunction (mice lacking SCHAD, hadh-/-, display a lower body weight and a reduced fat mass in comparison with hadh+/+ mice under high-fat diet conditions, presumably due to an impaired fuel efficiency, the loss of acylcarnitines via the urine, and increased body temperature. Food intake, total energy expenditure, and locomotor activity are not altered in knockout mice); Mus musculus [Schulz 2011]
- malfunction (mutantions with attenuated interactions on the dimerization interface significantly decrease the enzyme activity compared to the wild-type. Such reduced activities are in consistency with the reduced ratios of the catalytic intermediate formation. Further molecular dynamics simulations results reveal that the alteration of the dimerization interface will increase the fluctuation of a distal region that plays an important role in the substrate binding. The increased fluctuation decreases the stability of the catalytic intermediate formation, and therefore the enzymatic activity is attenuated); Caenorhabditis elegans [Xu 2014]
- malfunction (mutations in HADH cause hyperinsulinemic hypoglycemia that is precipitated by protein in a similar manner to the hyperinsulinism/hyperammonemia (HI/HA) syndrome, which is caused by mutations in the GLUD1 gene, encoding the enzyme glutamate dehydrogenase (GDH), suggesting a link between mitochondrial fatty acid oxidation, amino acid metabolism, and insulin secretion, clinical phenotypes, overview); Homo sapiens [Heslegrave 2013]
- malfunction (numerous human diseases are found related to mutations at HAD dimerization interface that is away from the catalytic pocket); Homo sapiens [Xu 2014]
- metabolism (3-hydroxyacyl-CoA dehydrogenase catalyzes the third step in fatty acid beta-oxidation); Homo sapiens, Caenorhabditis elegans [Xu 2014]
- metabolism (3-hydroxyacyl-CoA dehydrogenase catalyzes the third step in fatty acid beta-oxidation, oxidizing the hydroxyl group of 3-hydroxyacyl-CoA to a keto group); Caenorhabditis elegans [Xu 2013]
- metabolism (the enzyme catalyzes the second step in the biosynthesis of n-butanol from acetyl-CoA by the reduction of acetoacetyl-CoA to 3-hydroxybutyryl-CoA); Clostridium butyricum, Cupriavidus necator [Kim 2014a, Kim 2014b, Kim 2014d]
- metabolism (the enzyme catalyzes the third reaction of the mitochondrial beta-oxidation cascade, the oxidation of 3-hydroxyacyl-CoA to 3-ketoacyl-CoA, for medium-andshort-chain fatty acids); Mus musculus [Schulz 2011]
- metabolism (the enzyme is involved in benzoyl-coenzyme A degradation); Ferroglobus placidus [Schmid 2015]
- metabolism (the enzyme is involved in beta-oxidation cycle); Mycobacterium tuberculosis [Taylor 2010]
- metabolism (the enzyme is involved in fatty acid degradation metabolism); Cupriavidus necator [Volodina 2014]
- metabolism (the enzyme is the penultimate enzyme of mitochondrial fatty acid beta-oxidation); Mus musculus [Narayan 2012]
- metabolism (the enzyme specifically catalyzes the third step of beta oxidation); Leptospira interrogans serovar Copenhageni [Segawa 2014]
- physiological function (PaaH functions as an NAD+-dependent [probably (S)-3specific] 3-hydroxyadipyl-CoA dehydrogenase forming 3-oxoadipyl-CoA in the aerobic phenylacetate pathway, overview); Escherichia coli, Pseudomonas sp. [Teufel 2010]
- physiological function (important role for HADH in insulin secretion); Homo sapiens [Heslegrave 2013]
- physiological function (the enzyme is classified as an oxidoreductase in fatty acid metabolic processes. It specifically catalyzes the third step of beta oxidation. Long-chain fatty acids are utilized by Leptospira as the sole carbon source and are metabolized by beta-oxidation. Therefore, a large amount of HADH may be produced intracellularly and released to get carbons and energy by oxidizing free fatty acid); Leptospira interrogans serovar Copenhageni [Segawa 2014]
- physiological function (the enzyme is involved in autotrophic carbon fixation); Metallosphaera sedula [Ramos-Vera 2011]
- physiological function (the enzyme is involved in the 3-hydroxypropionate/4-hydroxybutyrate carbon fixation pathway); Metallosphaera sedula [Hawkins 2014]
- physiological function (the enzyme is involved in thermogenesis, in the maintenance of body weight, and in the regulation of nutrient-stimulated insulin secretion. It plays an important role in adaptive thermogenesis); Mus musculus [Schulz 2011]

Localisation:
- cytoplasm; Leptospira interrogans serovar Copenhageni [Segawa 2014]
- endoplasmic reticulum; Homo sapiens [He 1999, He 1998b]
- endoplasmic reticulum (KCR1 and KCR2); Arabidopsis thaliana [Beaudoin 2009]
- membrane (bound); Brassica napus [Puyaubert 2005]
- microbody (exclusively localized in); Neurospora crassa [Thieringer 1991]
- microsome; Brassica napus [Puyaubert 2005]
- mitochondrial matrix; Caenorhabditis elegans, Homo sapiens [Xu 2013, Xu 2014]
- mitochondrion; Sus scrofa, Rattus norvegicus, Homo sapiens, Bos taurus, Euglena gracilis, Mus musculus [Sumegi 1984, El-Fakhri 1982, Barycki 1999, He 1999, He 1998a, He 1998b, Osumi 1980, Bradshaw 1975, Noyes 1974, Wakil 1954, Winkler 2003, Liu 2004, He 2006, Yang 2005, Filling 2008, Liu 2007b, Martens 2007, Hiltunen 1991, Narayan 2012]
- mitochondrion (matrix enzyme); Rattus norvegicus [El-Fakhri 1979]
- peroxisome; Rattus norvegicus [Osumi 1980]

Source tissue:
- KCR1 and KCR2 transcripts in inflorescence stems; Arabidopsis thaliana [Beaudoin 2009]
- enzyme detection in urine of infected Mesocricetus auratus: leptospiral protein, 3-hydroxyacyl-CoA dehydrogenase (HADH), is found to be excreted in the urine of hamsters during the early phase of infection; Leptospira interrogans serovar Copenhageni [Segawa 2014]
- expression pattern; Brassica napus [Puyaubert 2005]
- the HADH gene is expressed in most tissues; Homo sapiens [Heslegrave 2013]
- wide tissue distribution; Homo sapiens [He 2006]
- astrocyte (activated, high level expression); Homo sapiens [He 2006]
- brain; Rattus norvegicus, Homo sapiens, Mus musculus [El-Fakhri 1982, He 1999, He 1998b, He 2006, Narayan 2012]
- culture condition:autotrophically-grown cell (bifunctional crotonyl-CoA hydratase/(S)-3-hydroxybutanoyl-CoA dehydrogenase); Metallosphaera sedula [Ramos-Vera 2011]
- culture condition:benzoate-grown cell; Ferroglobus placidus [Schmid 2015]
- culture condition:heterotrophically-grown cell (bifunctional crotonyl-CoA hydratase/(S)-3-hydroxybutanoyl-CoA dehydrogenase); Metallosphaera sedula [Ramos-Vera 2011]
- embryo (KCR1 and KCR2 transcripts); Arabidopsis thaliana [Beaudoin 2009]
- flower (KCR1 and KCR2 transcripts); Arabidopsis thaliana [Beaudoin 2009]
- heart; Sus scrofa, Rattus norvegicus, Homo sapiens, Mus musculus [Sumegi 1984, El-Fakhri 1982, Barycki 1999, Holden 1983, Holden 1981, Bradshaw 1975, Noyes 1974, Wininger 1974, Noyes 1973a, Noyes 1973b, Stern 1957, He 2006, Yang 2005, Narayan 2012]
- kidney; Rattus norvegicus, Homo sapiens [El-Fakhri 1982, Vredendaal 1996]
- Langerhans cell (activity of the enzyme it encodes is particularly high in the pancreas and especially in the islets of Langerhans); Homo sapiens [Heslegrave 2013]
- leaf (KCR1 and KCR2 transcripts); Arabidopsis thaliana [Beaudoin 2009]
- leukocyte; Homo sapiens [Kapoor 2009]
- liver; Rattus norvegicus, Sus scrofa, Homo sapiens, Bos taurus, Mus musculus [El-Fakhri 1982, He 1998a, Vredendaal 1996, Osumi 1980, Middleton 1978, Wakil 1954, He 2006, Filling 2008, Hiltunen 1991, Narayan 2012]
- muscle; Homo sapiens [Filling 2008]
- mycelium; Neurospora crassa [Thieringer 1991]
- oocyte (in oocytes from diabetic mice, activity of Hadh2 is significantly reduced); Mus musculus [Yang 2008]
- pancreas; Homo sapiens [Vredendaal 1996]
- pancreas (high HADH expression level, activity of the enzyme it encodes is particularly high in the pancreas and especially in the islets of Langerhans); Homo sapiens [Heslegrave 2013]
- pancreas (immunohistochemic analysis, more intense staining in islets than in the surrounding exocrine tissue, being strongly present in insulin-positive cells and only weakly in glucagon-positive alpha cells); Homo sapiens [Martens 2007]
- pancreatic beta cell; Homo sapiens [Heslegrave 2013]
- pancreatic beta cell (primary); Homo sapiens, Rattus norvegicus [Martens 2007]
- prostate; Homo sapiens [He 2006]
- prostate cancer cell (high level expression in malignant prostatic epithelial cells); Homo sapiens [He 2006]
- root; Brassica napus [Puyaubert 2005]
- root (only KCR1 transcript); Arabidopsis thaliana [Beaudoin 2009]
- seed; Brassica napus [Puyaubert 2005]
- silique (KCR1 and KCR2 transcripts); Arabidopsis thaliana [Beaudoin 2009]
- skeletal muscle; Homo sapiens [Vredendaal 1996]

Variants:
- His-tagged SCHAD is immobilized on agarose beads, and interacting proteins from murine tissue extracts are isolated using affinity chromatography in preparation for LC-MS/MS identification, use of tissues from both wild-type and SCHAD knockout mice, protein interaction analysis using yeast-2 hybrid analysis and by pulldown assay, overview; Mus musculus [Narayan 2012]
- c.547-3_549delbis and IVS6-2a.gc are naturally occuring enzyme mutations causing human disease. Mapping of disease-relevant HAD mutations onto the crystal structure of human HAD, PDB ID 1F0Y; Homo sapiens [Xu 2014]
- construction of a deletion mutant of gene fadB encoding the enzyme, the mutant shows decreased production of medium-chain-length polyhydroxyalkanoates, e.g. of 3-hydroxyhexanoate, 3- hydroxyoctanoate, 3-hydroxydecanoate, 3-hydroxydodecanoate, and 3-hydroxytetradecanoate, overview; Pseudomonas putida [Liu 2007a]
- generation of hadh knockout mice by insertion of gene-trap vector pGT0Lxf in the ES cell line E14Tg2a.4, deletion of hadh results in a defective enzymatic activity of SCHAD, phenotype, overview. Deletion of hadh reduces body weight and adipose tissue depots, and leads to impaire thermogenesis; Mus musculus [Schulz 2011]
- identified naturally occuring enzyme mutations are P258L, c.547-3_549del, c.547-3_549del, IVS6-2a>g, M188V, R236X, c.587delC, c.587delC, C.587delC, and c.261+IG>A from human hyperinsulinemic hypoglycemia patients, clinical data, overview; Homo sapiens [Heslegrave 2013]
- inactivation of the enzyme by siRNA expression, the mutants show reduced beta-oxidation of fatty acids; Homo sapiens [Martens 2007]
- inactivation of the enzyme by siRNA expression, the mutants show reduced beta-oxidation of fatty acids, shRNA-mediated HADHSC silencing affects induced absolute and fractional insulin secretion in INS1 832-13 cells and the cellular insulin content, overview; Rattus norvegicus [Martens 2007]
- loss of KCR1 function results in embryo lethality, which cannot be rescued by KCR2 expression using the KCR1 promoter. Disruption of the KCR2 gene has no obvious phenotypic effect; Arabidopsis thaliana [Beaudoin 2009]
- no extracellular 3-hydroxyalkanoic acid is produced by wild-type Pseudomonas putida KT2442 or the polyhydroxyalkanoate synthesis operon knockout mutant KTOY01 when lauric acid is used as carbon source. By expressing tesB gene encoding thioesterase II, Pseudomonas putida KT2442 can not produce extracellular 3-hydroxyalkanoic acid monomer, while the polyhydroxyalkanoate operon knockout mutant Pseudomonas putida KTOY01 (pSPD09) produces 0.35 g/l extracellular medium-chain-length 3-hydroxyalkanoic acid. KTOY07 is constructed by further knocking out fadB and fadA genes in Pseudomonas putida KTOY01. As a result, Pseudomonas putida KTOY07 increases medium-chain-length 3-hydroxyalkanoic acid to 1.68 from 0.35 g/l produced by the beta-oxidation intact mutant Pseudomonas putida KTOY01; Pseudomonas putida [Chung 2009]
- structure-based protein engineering of CbHBD for increasing the production rate of n-butanol in biofuel production; Clostridium butyricum [Kim 2014d]
- D279E (naturally occuring polymorphism probably involved in development of type 2 diabetes); Homo sapiens [van Hove 2006]
- D45G/Y214H (a naturally occuring enzyme mutation causing human disease); Homo sapiens [Xu 2014]
- H138A (the mutant shows a slightly lower Km value and a significantly lower kcat value than the wild type enzyme); Clostridium acetobutylicum [Takenoya 2018]
- H152Q (naturally occuring polymorphism probably involved in development of type 2 diabetes); Homo sapiens [van Hove 2006]
- K50A (site-directed mutagenesis, the mutant shows about 2fold increased activity compared to the wild-type enzyme); Clostridium butyricum [Kim 2014d]
- K50A//L232Y (site-directed mutagenesis, the mutant shows about 3fold increased activity compared to the wild-type enzyme); Clostridium butyricum [Kim 2014d]
- K50A/K54 (site-directed mutagenesis, the mutant shows about 3fold increased activity compared to the wild-type enzyme); Clostridium butyricum [Kim 2014d]
- K50A/K54A/L232Y (site-directed mutagenesis, the mutant shows about 5fold increased activity compared to the wild-type enzyme); Clostridium butyricum [Kim 2014d]
- K54A (site-directed mutagenesis, the mutant shows about 2fold increased activity compared to the wild-type enzyme); Clostridium butyricum [Kim 2014d]
- K54A/L232Y (site-directed mutagenesis, the mutant shows about 4fold increased activity compared to the wild-type enzyme); Clostridium butyricum [Kim 2014d]
- K56A (site-directed mutagenesis, the mutant shows about twofold increased activity compared to the wild-type enzyme); Cupriavidus necator [Kim 2014c]
- L232Z (site-directed mutagenesis, the mutant shows about 2.5fold increased activity compared to the wild-type enzyme); Clostridium butyricum [Kim 2014d]
- M176V (a naturally occuring enzyme mutation causing human disease); Homo sapiens [Xu 2014]
- M188V (naturally occuring enzyme mutation, clinical data, overview); Homo sapiens [Heslegrave 2013]
- N188A (the mutation abolishes the activity of the enzyme); Clostridium acetobutylicum [Takenoya 2018]
- N190A (site-directed mutagenesis, the mutant shows highly decreased activity compared to the wild-type enzyme); Cupriavidus necator [Kim 2014c]
- N208A (site-directed mutagenesis, the substrate binding of the mutant enzyme is affected); Rattus norvegicus [Liu 2007b]
- P246L (a naturally occuring enzyme mutation causing human disease); Homo sapiens [Xu 2014]
- P258L (naturally occuring enzyme mutation, clinical data, overview); Homo sapiens [Heslegrave 2013]
- P86L (naturally occuring polymorphism probably involved in development of type 2 diabetes); Homo sapiens [van Hove 2006]
- R204A (site-directed mutagenesis, the mutant with attenuated interactions on the dimerization interface still maintains a dimerization form, but the enzymatic activity is significantly decreased compared the wild-type); Caenorhabditis elegans [Xu 2014]
- R204A/Y209A (site-directed mutagenesis, the mutant with attenuated interactions on the dimerization interface still maintains a dimerization form, but the enzymatic activity is significantly decreased compared the wild-type); Caenorhabditis elegans [Xu 2014]
- R224X (a naturally occuring enzyme mutation causing human disease); Homo sapiens [Xu 2014]
- R236X (naturally occuring enzyme mutation, clinical data, overview); Homo sapiens [Heslegrave 2013]
- R52A (site-directed mutagenesis, the mutant shows highly decreased activity compared to the wild-type enzyme); Cupriavidus necator [Kim 2014c]
- S117A (the mutation abolishes the activity of the enzyme); Clostridium acetobutylicum [Takenoya 2018]
- S119A (site-directed mutagenesis, almost inactive mutant); Cupriavidus necator [Kim 2014c]
- S137A (site-directed mutagenesis, highly reduced activity compared to the wild-type enzyme); Rattus norvegicus [Liu 2004]
- S137A (site-directed mutagenesis, the substrate binding of the mutant enzyme is affected); Rattus norvegicus [Liu 2007b]
- S137C (site-directed mutagenesis, highly reduced activity compared to the wild-type enzyme); Rattus norvegicus [Liu 2004]
- S137T (site-directed mutagenesis, highly reduced activity compared to the wild-type enzyme); Rattus norvegicus [Liu 2004]
- Y209A (site-directed mutagenesis, the mutant with attenuated interactions on the dimerization interface still maintains a dimerization form, but the enzymatic activity is significantly decreased compared the wild-type); Caenorhabditis elegans [Xu 2014]

Subunits:
- FadB' is a polypeptide comprising a N-terminal 3HCDH_N-domain, responsible for NAD+ binding, and a C-terminal enoyl-CoA hydratase domain, an with inverted domain order; Cupriavidus necator [Volodina 2014]
- primary structure analysis, structure-function relationship of SCHAD, overview; Sus scrofa [Yang 2005]
- structure-function relationship of SCHAD, overview; Homo sapiens [Yang 2005]
- the hydratase and the thiolase functions are located on the large subunit, whereas 2 dehydrogenase functions are located on the 2 smaller subunits, epimerase activity is only measurable in the complete enzyme complex; Euglena gracilis [Winkler 2003]
- x * 30000, SDS-PAGE; Cupriavidus necator [Segawa 2019]
- x * 34000, SDS-PAGE; Rattus norvegicus [Martens 2007]
- x * 35000, SDS-PAGE; Brassica napus [Puyaubert 2005]
- x * 52000, His-tagged recombinant enzyme, SDS-PAGE; Leptospira interrogans [Toma 2018]
- x * 52000, recombinant His-tagged enzyme, SDS-PAGE, x * 47865, sequence calculation; Leptospira interrogans serovar Copenhageni [Segawa 2014]
- x * 60000, native enzyme isolated from hamster urine, SDS-PAGE; Leptospira interrogans serovar Copenhageni [Segawa 2014]
- x * 70000, SDS-PAGE; Metallosphaera sedula [Ramos-Vera 2011]
- dimer; Sus scrofa [Bradshaw 1975, Noyes 1974, Noyes 1973b]
- dimer (2 * 32000, mitochondrial enzyme, SDS-PAGE); Rattus norvegicus [Osumi 1980]
- dimer (2 * 33000, SDS-PAGE); Sus scrofa [He 1998a]
- dimer (2 * 34000, SDS-PAGE); Homo sapiens [Barycki 1999]
- hexamer (x-ray crystallography); Clostridium acetobutylicum [Takenoya 2018]
- homodimer; Homo sapiens [Xu 2014]
- homodimer (2 * 30000, recombinant His6-tagged enzyme, SDS-PAGE); Clostridium butyricum [Kim 2014a]
- homodimer (SDS-PAGE and gel filtration); Clostridium butyricum [Kim 2014d]
- homodimer (structure-function analysis using the crystal structure, PDB ID 4j0f); Caenorhabditis elegans [Xu 2014]
- monomer (1 * 77000, peroxisomal enzyme, SDS-PAGE); Rattus norvegicus [Osumi 1980]
- monomer (1 * 86000, recombinant His-tagged enzme, SDS-PAGE, 1 * 85900, about, sequence calculation); Cupriavidus necator [Volodina 2014]
- tetramer (1 * 45500 + 1 * 44500 + 1 * 34000 + 1 * 32000, SDS-PAGE); Euglena gracilis [Winkler 2003]
- tetramer (2 * 78000 + 2 * 42000, SDS-PAGE); Escherichia coli [Pawar 1981]
- tetramer (4 * 27000, enzyme from brain, SDS-PAGE); Homo sapiens [He 1998b]
- tetramer (4 * 93000, trifunctional beta-oxidation protein with activities of EC 1.1.1.35, EC 4.2.1.17 and EC 5.1.2.3, SDS-PAGE); Neurospora crassa [Thieringer 1991]

References:
[Pawar 1981] Pawar, S.; Schulz, H. The structure of the multienzyme complex of fatty acid oxidation from Escherichia coli (1981), J. Biol. Chem., 256, 3894-3899.
[Thieringer 1991] Thieringer, R.; Kunau, W.H. The beta-oxidation system in catalase-free microbodies of the filamentous fungus Neurospora crassa. Purification of a multifunctional protein possessing 2-enoyl-CoA hydratase, L-3-hydroxyacyl-CoA dehydrogenase, and 3-hydroxyacyl-CoA epimerase activities (1991), J. Biol. Chem., 266, 13110-13117.
[Sumegi 1984] Sumegi, B.; Srere, P.A. Binding of the enzymes of fatty acid beta-oxidation and some related enzymes to pig heart inner mitochondrial membrane (1984), J. Biol. Chem., 259, 8748-8752.
[El-Fakhri 1982] El-Fakhri, M.; Middleton, B. The existence of an inner-membrane-bound, long acyl-chain-specific 3-hydroxyacyl-CoA dehydrogenase in mammalian mitochondria (1982), Biochim. Biophys. Acta, 713, 270-279.
[Barycki 1999] Barycki, J.J.; O'Brian, L.K.; Bratt, J.M.; Zhang, R.; Sanishvili, R.; Strauss, A.W.; Banaszak, L.J. Biochemical characterization and crystal structure determination of human heart short chain L-3-hydroxyacyl-CoA dehydrogenase provide insights into catalytic mechanism (1999), Biochemistry, 38, 5786-5789.
[He 1999] He, X.Y.; Merz, G.; Mehta, P.; Schulz, H.; Yang, S.Y. Human brain short chain L-3-hydroxyacyl Coenzyme A dehydrogenase is a singl-domain multifunctional enzyme (1999), J. Biol. Chem., 274, 15014-15019.
[He 1998a] He, X.Y.; Yang, S.Y. Molecular cloning, expression in Escherichia coli, and characterization of a novel L-3-hydroxyacyl coenzyme A dehydrogenase from pig liver (1998), Biochim. Biophys. Acta, 1392, 119-126.
[He 1998b] He, X.Y.; Schulz, H.; Yang, S.Y. a human brain L-3-hydroxyacyl-coenzyme a dehydrogenase is identical to an amyloid beta-peptide-binding protein involved in Alzheimer's disease (1998), J. Biol. Chem., 273, 10741-10746.
[Vredendaal 1996] Vredendaal, P.J.C.M.; van den Berg, I.E.T.; Malingre, H.E.M.; Stroobants, A.K.; Olde Weghuis, D.E.M.; Berger, R. Human short-chain L-3-hydroxyacyl-CoA dehydrogenase: cloning and characterization of the coding sequence (1996), Biochem. Biophys. Res. Commun., 223, 718-723.
[Holden 1983] Holden, H.M.; Banaszak, L.J. L-3-hydroxyacyl coenzyme a dehydrogenase (1983), J. Biol. Chem., 258, 2383-2389.
[Holden 1981] Holden, H.M.; Banaszak, L.J.; Frieden, C.; McLoughlin, D.J. Differences in the binding of coenzyme to L-3-hydroxyacyl-Coenzyme A dehydrogenase in the crystalline state and in solution (1981), FEBS Lett., 132, 15-18.
[Osumi 1980] Osumi, T.; Hashimoto, T. Purification and properties of mitochondrial and peroxisomal 3-hydroxyacyl-CoA dehydrogenase from rat liver (1980), Arch. Biochem. Biophys., 203, 372-383.
[El-Fakhri 1979] El-Fakhri, M.; Middleton, B. The existence of two different L-3-hydroxyacyl-coenzymeA dehydrogenases in rat tissues (1979), Biochem. Soc. Trans., 7, 392-393.
[Middleton 1978] Middleton, B. 3-Oxoacyl-coenzyme A thiolases and L-3-hydroxyacyl-coenzyme A dehydrogenases (1978), Biochem. Soc. Trans., 6, 80-83.
[Bradshaw 1975] Bradshaw, R.A.; Noyes, B.E. L-3-hydroxylacyl coenzyme A dehydrogenase from pig heart muscle (1975), Methods Enzymol., 35, 122-128.
[Noyes 1974] Noyes, B.E.; Glatthaar, B.E.; Garavelli, J.S.; Bradshaw, R.A. Structural and functional similarities between mitochondrial malate dehydrogenase and L-3-hydroxyacyl CoA dehydrogenase (1974), Proc. Natl. Acad. Sci. USA, 71, 1334-1338.
[Wininger 1974] Wininger, M.; Noyes, B.E.; Bradshaw, R.A.; Banaszak, L.J. L-3-Hydroxacyl coenzyme A dehydrogenase: crystallographic properties of the pig heart enzyme (1974), J. Mol. Biol., 90, 409-413.
[Noyes 1973a] Noyes, B.E.; Bradshaw, R.A. L-3-Hydroxyacyl coenzyme A dehydrogenase from pig heart muscle (1973), J. Biol. Chem., 248, 3052-3059.
[Noyes 1973b] Noyes, B.E.; Bradshaw, R.A. L-3-Hydroxyacyl coenzyme A dehydrogenase from pig heart muscle. II. Subunit structure (1973), J. Biol. Chem., 248, 3060-3066.
[Stern 1957] Stern, J.R. Crystalline beta-hydroxybutyryl dehydrogenase from pig heart (1957), Biochim. Biophys. Acta, 26, 448-449.
[Wakil 1954] Wakil, S.J.; Green, D.E.; Mil, S.; Mahler, H.R. Studies on the fatty acid oxidizing system of animal tissues. IV. beta-hydroxyacyl coenzyme A dehydrogenase (1954), J. Biol. Chem., 207, 631-638.
[Winkler 2003] Winkler, U.; Saftel, W.; Stabenau, H. A new type of a multifunctional beta-oxidation enzyme in Euglena (2003), Plant Physiol., 131, 753-762.
[Liu 2004] Liu, X.; Chu, X.; Yu, W.; Li, P.; Li, D. Expression and purification of His-tagged rat mitochondrial short-chain 3-hydroxyacyl-CoA dehydrogenase wild-type and Ser137 mutant proteins (2004), Protein Expr. Purif., 37, 344-351.
[Puyaubert 2005] Puyaubert, J.; Dieryck, W.; Costaglioli, P.; Chevalier, S.; Breton, A.; Lessire, R. Temporal gene expression of 3-ketoacyl-CoA reductase is different in high and in low erucic acid Brassica napus cultivars during seed development (2005), Biochim. Biophys. Acta, 1687, 152-163.
[van Hove 2006] van Hove, E.C.; Hansen, T.; Dekker, J.M.; Reiling, E.; Nijpels, G.; Jorgensen, T.; Borch-Johnsen, K.; Hamid, Y.H.; Heine, R.J.; Pedersen, O.; Maassen, J.A.; t Hart, L.M. The HADHSC gene encoding short-chain L-3-hydroxyacyl-CoA dehydrogenase (SCHAD) and type 2 diabetes susceptibility: the DAMAGE study (2006), Diabetes, 55, 3193-3196.
[He 2006] He, X.; Yang, S. Roles of type 10 17beta-hydroxysteroid dehydrogenase in intracrinology and metabolism of isoleucine and fatty acids (2006), Endocr. Metab. Immune Disord. Drug Targets, 6, 95-102.
[Yang 2005] Yang, S.Y.; He, X.Y.; Schulz, H. 3-Hydroxyacyl-CoA dehydrogenase and short chain 3-hydroxyacyl-CoA dehydrogenase in human health and disease (2005), FEBS J., 272, 4874-4883.
[Liu 2007a] Liu, W.; Chen, G.Q. Production and characterization of medium-chain-length polyhydroxyalkanoate with high 3-hydroxytetradecanoate monomer content by fadB and fadA knockout mutant of Pseudomonas putida KT2442 (2007), Appl. Microbiol. Biotechnol., 76, 1153-1159.
[Filling 2008] Filling, C.; Keller, B.; Hirschberg, D.; Marschall, H.U.; Joernvall, H.; Bennett, M.J.; Oppermann, U. Role of short-chain hydroxyacyl CoA dehydrogenases in SCHAD deficiency (2008), Biochem. Biophys. Res. Commun., 368, 6-11.
[Liu 2007b] Liu, X.; Deng, G.; Chu, X.; Li, N.; Wu, L.; Li, D. Formation of an enolate intermediate is required for the reaction catalyzed by 3-hydroxyacyl-CoA dehydrogenase (2007), Bioorg. Med. Chem. Lett., 17, 3187-3190.
[Martens 2007] Martens, G.A.; Vervoort, A.; Van de Casteele, M.; Stange, G.; Hellemans, K.; Van Thi, H.V.; Schuit, F.; Pipeleers, D. Specificity in beta cell expression of L-3-hydroxyacyl-CoA dehydrogenase, short chain, and potential role in down-regulating insulin release (2007), J. Biol. Chem., 282, 21134-21144.
[Hiltunen 1991] Hiltunen, J.K. Peroxisomes and beta-oxidation of long-chain unsaturated carboxylic acids (1991), Scand. J. Clin. Lab. Invest. Suppl., 204, 33-46.
[Yang 2008] Yang, S.; He, X. Re: Hadh2 and 3-hydroxyacyl-CoA dehydrogenase (2008), Am. J. Physiol. Endocrinol. Metab., 295, E987-E987.
[Chung 2009] Chung, A.; Liu, Q.; Ouyang, S.P.; Wu, Q.; Chen, G.Q. Microbial production of 3-hydroxydodecanoic acid by pha operon and fadBA knockout mutant of Pseudomonas putida KT2442 harboring tesB gene (2009), Appl. Microbiol. Biotechnol., 83, 513-519.
[Kapoor 2009] Kapoor, R.R.; James, C.; Flanagan, S.E.; Ellard, S.; Eaton, S.; Hussain, K. 3-Hydroxyacyl-coenzyme A dehydrogenase deficiency and hyperinsulinemic hypoglycemia: characterization of a novel mutation and severe dietary protein sensitivity (2009), J. Clin. Endocrinol. Metab., 94, 2221-2225.
[Beaudoin 2009] Beaudoin, F.; Wu, X.; Li, F.; Haslam, R.P.; Markham, J.E.; Zheng, H.; Napier, J.A.; Kunst, L. Functional characterization of the Arabidopsis beta-ketoacyl-coenzyme A reductase candidates of the fatty acid elongase (2009), Plant Physiol., 150, 1174-1191.
[Taylor 2010] Taylor, R.C.; Brown, A.K.; Singh, A.; Bhatt, A.; Besra, G.S. Characterization of a beta-hydroxybutyryl-CoA dehydrogenase from Mycobacterium tuberculosis (2010), Microbiology, 156, 1975-1982.
[Teufel 2010] Teufel, R.; Mascaraque, V.; Ismail, W.; Voss, M.; Perera, J.; Eisenreich, W.; Haehnel, W.; Fuchs, G. Bacterial phenylalanine and phenylacetate catabolic pathway revealed (2010), Proc. Natl. Acad. Sci. USA, 107, 14390-14395.
[Schulz 2011] Schulz, N.; Himmelbauer, H.; Rath, M.; van Weeghel, M.; Houten, S.; Kulik, W.; Suhre, K.; Scherneck, S.; Vogel, H.; Kluge, R.; Wiedmer, P.; Joost, H.G.; Schuermann, A. Role of medium- and short-chain L-3-hydroxyacyl-CoA dehydrogenase in the regulation of body weight and thermogenesis (2011), Endocrinology, 152, 4641-4651.
[Narayan 2012] Narayan, S.B.; Master, S.R.; Sireci, A.N.; Bierl, C.; Stanley, P.E.; Li, C.; Stanley, C.A.; Bennett, M.J. Short-chain 3-hydroxyacyl-coenzyme A dehydrogenase associates with a protein super-complex integrating multiple metabolic pathways (2012), PLoS ONE, 7, e35048.
[Hawkins 2014] Hawkins, A.B.; Adams, M.W.; Kelly, R.M. Conversion of 4-hydroxybutyrate to acetyl coenzyme A and its anapleurosis in the Metallosphaera sedula 3-hydroxypropionate/4-hydroxybutyrate carbon fixation pathway (2014), Appl. Environ. Microbiol., 80, 2536-2545.
[Ramos-Vera 2011] Ramos-Vera, W.H.; Weiss, M.; Strittmatter, E.; Kockelkorn, D.; Fuchs, G. Identification of missing genes and enzymes for autotrophic carbon fixation in crenarchaeota (2011), J. Bacteriol., 193, 1201-1211.
[Schmid 2015] Schmid, G.; Rene, S.B.; Boll, M. Enzymes of the benzoyl-coenzyme A degradation pathway in the hyperthermophilic archaeon Ferroglobus placidus (2015), Environ. Microbiol., 17, 3289-3300.
[Xu 2013] Xu, Y.; Sun, F. Purification, crystallization and preliminary crystallographic analysis of 3-hydroxyacyl-CoA dehydrogenase from Caenorhabditis elegans (2013), Acta Crystallogr. Sect. F, 69, 515-519.
[Kim 2014a] Kim, E.; Kim, K. Cloning, expression, purification, crystallization and X-ray crystallographic analysis of (S)-3-hydroxybutyryl-CoA dehydrogenase from Clostridium butyricum (2014), Acta Crystallogr. Sect. F, 70, 485-488.
[Kim 2014b] Kim, J.; Kim, K. Cloning, expression, purification, crystallization and X-ray crystallographic analysis of the (S)-3-hydroxybutyryl-CoA dehydrogenase PaaH1 from Ralstonia eutropha H16 (2014), Acta Crystallogr. Sect. F, 70, 955-958.
[Volodina 2014] Volodina, E.; Steinbuechel, A. (S)-3-hydroxyacyl-CoA dehydrogenase/enoyl-CoA hydratase (FadB) from fatty acid degradation operon of Ralstonia eutropha H16 (2014), AMB Express, 4, 69.
[Kim 2014c] Kim, J.; Chang, J.H.; Kim, K.J. Crystal structure and biochemical properties of the (S)-3-hydroxybutyryl-CoA dehydrogenase PaaH1 from Ralstonia eutropha (2014), Biochem. Biophys. Res. Commun., 448, 163-168.
[Segawa 2014] Segawa, T.; Nomura, K.H.; Villanueva, S.Y.; Saito, M.; Nomura, K.; Gloriani, N.G.; Yoshida, S. Identification of leptospiral 3-hydroxyacyl-CoA dehydrogenase released in the urine of infected hamsters (2014), BMC Microbiol., 14, 132.
[Heslegrave 2013] Heslegrave, A.; Hussain, K. Novel insights into fatty acid oxidation, amino acid metabolism, and insulin secretion from studying patients with loss of function mutations in 3-hydroxyacyl-CoA dehydrogenase (2013), J. Clin. Endocrinol. Metab., 98, 496-501.
[Kim 2014d] Kim, E.J.; Kim, J.; Ahn, J.W.; Kim, Y.J.; Chang, J.H.; Kim, K.J. Crystal structure of (S)-3-hydroxybutyryl-CoA dehydrogenase from Clostridium butyricum and its mutations that enhance reaction kinetics (2014), J. Microbiol. Biotechnol., 24, 1636-1643.
[Xu 2014] Xu, Y.; Li, H.; Jin, Y.H.; Fan, J.; Sun, F. Dimerization interface of 3-hydroxyacyl-CoA dehydrogenase tunes the formation of its catalytic intermediate (2014), PLoS ONE, 9, e95965.
[Takenoya 2018] Takenoya, M.; Taguchi, S.; Yajima, S. Crystal structure and kinetic analyses of a hexameric form of (S)-3-hydroxybutyryl-CoA dehydrogenase from Clostridium acetobutylicum (2018), Acta Crystallogr. Sect. F, 74, 733-740 .
[Toma 2018] Toma, C.; Koizumi, N.; Kakita, T.; Yamaguchi, T.; Hermawan, I.; Higa, N.; Yamashiro, T. Leptospiral 3-hydroxyacyl-CoA dehydrogenase as an early urinary biomarker of leptospirosis (2018), Heliyon, 4, e00616 .
[Segawa 2019] Segawa, M.; Wen, C.; Orita, I.; Nakamura, S.; Fukui, T. Two NADH-dependent (S)-3-hydroxyacyl-CoA dehydrogenases from polyhydroxyalkanoate-producing Ralstonia eutropha (2019), J. Biosci. Bioeng., 127, 294-300 .